Organism: Mus musculus
Source: miRTarBase
Content: experimentally tested microRNA to target interactions; genes are those of the organism named

Weak evidence from HITS-CLIP聽, PMID 24038734 (1):
- Ints2 (integrator complex subunit 2)

microRNA: hsa-miR-6847-5p
